7-deazaadenosine-7-carboxamide (cpd23715) in ModelSEED biochemistry

formula C12H15N5O5, charge 0, mass 309.0; SMILES NC(=O)c1cn([C@@H]2O[C@H](CO)[C@@H](O)[C@H]2O)c2ncnc(N)c12; InChIKey OBZJZDHRXBKKTJ-JTFADIMSSA-N

Synonyms: BA-90912; sangivamycin

MetaCyc CPD-13052

Formed in:
- H2O [inside] + ATP [inside] + 7-deazaadenosine-7-carboxamide [inside] => ADP [inside] + Phosphate [inside] + H+ [inside] + 7-deazaadenosine-7-carboxamide [outside] (rxn18736, EC 3.6.3.44)
- H2O + 2 NADPH + ahygroscopin-B <=> 2 NADP + 2 H+ + 7-deazaadenosine-7-carboxamide (rxn22479, EC 4.2.1.-)
- H2O + ahygroscopin-B <=> 7-deazaadenosine-7-carboxamide (rxn45662)